Type: chemical
Organism: Homo sapiens

Targets:
1. [this chemical] down-regulates the activity of PRKACB by chemical inhibition. PMID 22037378
2. [this chemical] down-regulates PRKCA by chemical inhibition. Other
3. [this chemical] down-regulates PRKCB by chemical inhibition. Other
4. [this chemical] down-regulates PRKCE by chemical inhibition. Other
5. [this chemical] down-regulates PRKCG by chemical inhibition. Other

Regulator: 3-(1-methyl-3-indolyl)-4-[1-[1-(2-pyridinylmethyl)-4-piperidinyl]-3-indolyl]pyrrole-2,5-dione
Identifier: CHEBI:91368